ASXL1: innate immunity interactions
Curated in InnateDB. Organism: Homo sapiens.

APP physically associates with ASXL1 (physical association). protein array, PMID 21832049